Regulon: MetR regulon
Organism: Burkholderia vietnamiensis G4
Source: RegPrecise 3
Regulator type: Transcription factor
Regulation mode: repressor (activator)
Size: 2 genes in 2 operons
Method: comparative genomics reconstruction; positions are relative to the first gene's start codon
Biological process: Methionine biosynthesis
Effector: Homocysteine
Regulator family: LysR
Regulator locus tag: Bcep1808_3538
Regulog: MetR - Burkholderia

Regulated operons:
- metR. Site: ATGGCATTATTTCAT at 0 (score 5). Genes: metR (Bcep1808_3538): Homocysteine-responsive transcriptional regulator of methionine metabolism, LysR family.
- metE. Site: ATGAAATAATGCCAT at -82 (score 5). Genes: metE (Bcep1808_3537): 5-methyltetrahydropteroyltriglutamate--homocysteine methyltransferase (EC 2.1.1.14).
